A compound

Properties
Formula: C4H12N2O
Exact mass: 104.0950
Mol weight: 104.15

Reactions
Putrescine + NADPH + H+ + Oxygen <=> this compound + NADP+ + H2O (R13286, EC 1.14.13.252)
Acetyl-CoA + this compound <=> N1-Acetyl-N1-hydroxyputrescine + CoA (R13301, EC 2.3.1.316)

Pathways
Biosynthesis of various siderophores (map00975)
Metabolic pathways (map01100)
Biosynthesis of secondary metabolites (map01110)

Modules
Putrebactin biosynthesis, putrescine => putrebactin (M01055)
Alcaligin biosynthesis, putrescine => alcaligin (M01056)

This compound is N-Hydroxyputrescine.
KEGG compound C22888
Also called: N-(4-Aminobutyl)hydroxylamine

Cross-references
CAS: 6536-85-2
PubChem: 497620240
